Pathway figure: ROR1 signaling
Paper: The WNT/ROR Pathway in Cancer: From Signaling to Therapeutic Intervention. Kerstin Menck, et al. Cells. 2021 Jan;10(1):142. PMC7828172, F2
Automatic matches of the figure's words to Homo sapiens gene names (unchecked): ROR1, WNT5B, WNT5A, WNT16, SRC, PPIA, DOCK2, STAT3, DAAM1, CDC42, KIF26B, RHOA, MTOR, RELA, JUN, RPS6, FOS, CCND1, CCNB1, CCNE1, CDK4, BCL2L1, BCL2, CASP3, ZEB1, SNAI1, VIM, BMI1, ABCB1
Automatic matches of the figure's words to Mus musculus gene names (unchecked): Ror1, Wnt5b, Wnt5a, Wnt16, Src, Ppia, Dock2, ras, Stat3, Daam1, Cdc42, Kif26b, Rhoa, Mtor, Rela, Jun, Rps6, Fos, Atf2, Ccnd1, Ccnb1, Ccne1, Cdk4, Bcl2l1, Bcl2, Casp3, Zeb1, Snai1, Vim, Bmi1

Caption: ROR1 signaling. WNT/ROR1 signaling is induced by binding of a non-canonical WNT ligand, which triggers the formation of a complex between ROR1 and ROR2, or ROR1 and a FZD receptor, respectively. Signal transduction is mediated by the phosphorylation of ROR1 by several kinases (orange) which on the one hand results in the inhibition of anti-apoptotic pathways (grey), while on the other hand activates downstream pathways such as WNT/PCP (magenta), MAPK/ERK (dark brown), PI3K/AKT (green) or NF-κB (light brown). These either trigger cytoskeletal rearrangements associated with enhanced tumor cell migration, or induce a transcriptional response (blue) leading to the expression of genes which promote cell proliferation, survival, EMT, or therapy resistance.
